Left side:
- 17-(4-hydroxyphenyl)heptadecanoate: CHEBI:91233; formula C23H37O3, charge -1; SMILES O=C([O-])CCCCCCCCCCCCCCCCc1ccc(O)cc1
- ATP [ATP(4−)]: CHEBI:30616; formula C10H12N5O13P3, charge -4; SMILES Nc1ncnc2c1ncn2[C@@H]1O[C@H](COP(=O)([O-])OP(=O)([O-])OP(=O)([O-])[O-])[C@@H](O)[C@H]1O
- H(+) [hydron]: CHEBI:15378; formula H, charge 1; SMILES [H+]
Right side:
- 17-(4-hydroxyphenyl)heptadecanoyl-5'-AMP [17-(4-hydroxyphenyl)heptadecanoyl-AMP(1−)]: CHEBI:91234; formula C33H49N5O9P, charge -1; SMILES Nc1ncnc2c1ncn2[C@@H]1O[C@H](COP(=O)([O-])OC(=O)CCCCCCCCCCCCCCCCc2ccc(O)cc2)[C@@H](O)[C@H]1O
- diphosphate [diphosphate(3−)]: CHEBI:33019; formula HO7P2, charge -3; SMILES O=P([O-])([O-])OP(=O)([O-])O
Reaction SMILES (left to right): O=C([O-])CCCCCCCCCCCCCCCCC1=CC=C(O)C=C1.NC1=NC=NC2=C1N=CN2[C@@H]1O[C@H](COP(=O)([O-])OP(=O)([O-])OP(=O)([O-])[O-])[C@@H](O)[C@H]1O.[H+]>>NC1=NC=NC2=C1/N=C\N2[C@@H]1O[C@H](COP(=O)([O-])OC(=O)CCCCCCCCCCCCCCCCC2=CC=C(O)C=C2)[C@@H](O)[C@H]1O.O=P([O-])([O-])OP(=O)([O-])O
Status: approved, chemically balanced.

Literature: PMID:25561717, PMID:20553505

These participants make up RHEA:49364: 17-(4-hydroxyphenyl)heptadecanoate + ATP + H(+) = 17-(4-hydroxyphenyl)heptadecanoyl-5'-AMP + diphosphate
Cross-references: MetaCyc RXN-17213; KEGG R11537
Comment: RHEA:49364 part of RHEA:55720
